TWIST1 (twist family bHLH transcription factor 1)
Homo sapiens, TRRUST v2

Content: regulatory links found by sentence-based text mining and checked by hand

Activated targets (17):
- FN1 (fibronectin 1): PMID 20646316
- AKT2 (AKT serine/threonine kinase 2): PMID 21876555, 22982861
- ATM (ATM serine/threonine kinase): PMID 19051271
- GDF15 (growth differentiation factor 15): PMID 19051271
- CTPS1 (CTP synthase 1): PMID 19051271
- CD44 (CD44 molecule (IN blood group)): PMID 17487558
- ICAM1 (intercellular adhesion molecule 1): PMID 17487558
- YBX1 (Y-box binding protein 1): PMID 21876555, 19318582
- BMI1 (BMI1 proto-oncogene, polycomb ring finger): PMID 21876555
- MMP2 (matrix metallopeptidase 2): PMID 20646316
- NR2F1 (nuclear receptor subfamily 2 group F member 1): PMID 19051271
- MAPK3 (mitogen-activated protein kinase 3): PMID 23222305
- DNM3 (dynamin 3): PMID 18033314
- AKR1C2 (aldo-keto reductase family 1 member C2): PMID 19051271
- ITGB1 (integrin subunit beta 1): PMID 17487558
- FOS (Fos proto-oncogene, AP-1 transcription factor subunit): PMID 19051271
- MAPK1 (mitogen-activated protein kinase 1): PMID 23222305

Repressed targets (13):
- CDH1 (cadherin 1): PMID 15311212, 19581928, 20053763, 21876555, 22899291, 21796367
- ERBB3 (erb-b2 receptor tyrosine kinase 3): PMID 19051271
- ESR1 (estrogen receptor 1): PMID 22056872
- F2R (coagulation factor II thrombin receptor): PMID 19051271
- ILK (integrin linked kinase): PMID 19051271
- MYB (MYB proto-oncogene, transcription factor): PMID 19051271
- NF1 (neurofibromin 1): PMID 19051271
- PFDN4 (prefoldin subunit 4): PMID 19051271
- RAP1A (RAP1A, member of RAS oncogene family): PMID 19051271
- RBL2 (RB transcriptional corepressor like 2): PMID 19051271
- RUNX2 (RUNX family transcription factor 2): PMID 21503964, 21931630, 12270142
- SRPX (sushi repeat containing protein X-linked): PMID 19051271
- TIMP1 (TIMP metallopeptidase inhibitor 1): PMID 19513566

Targets, direction not stated (5):
- CDH2 (cadherin 2): PMID 21796367
- DKK1 (dickkopf Wnt signaling pathway inhibitor 1): PMID 18453541
- KLF17 (KLF transcription factor 17): PMID 24220291
- MMP1 (matrix metallopeptidase 1): PMID 23222305
- BCL2 (BCL2 apoptosis regulator): PMID 23095743
